Pathway figure: Epigenetic regulation of survivin in transformed cells
Paper: Epigenetic Regulation of TRAIL Signaling: Implication for Cancer Therapy. Mohammed I. Y. Elmallah, et al. Cancers (Basel). 2019 Jun;11(6):850. PMC6627638, Figure 10
Candidate Homo sapiens genes, from OCR of the figure and alias matching: DNMT1, KDM2A, KDM4A

Caption: (a) Epigenetic regulation of survivin in transformed cells. The promoter region of survivin is hypermehylated thus inhibiting TRAIL-dependent apoptotic signaling pathway. In contrast, hypomethylation of survivin promoter facilitates the binding of p53 repressing its transcriptional activation. (b) Epigenetic alterations represented in the methylation of TRAIL death receptors (DR4, DR5, DcR1, and DcR2) confer significant contributions to TRAIL-resistance in different type of tumors. Several DNA (Dmnt1&Dmnt3) and histone (KDM2B&KDM4A) methylases control the regulation of these receptors on the genomic level. Demethylation drugs such as azacitidine and decitabine as well as HDACIs like SAHA, TSA, and sodium butyrate can restore TRAIL sensitization.
